Positive role of SigB in the biocontrol proficiency of PGPB B
The Stress-Responsive Alternative Sigma Factor SigB of Bacillus subtilis and Its Relatives: An Old Friend With New Functions. Facundo Rodriguez Ayala, et al. Front Microbiol. 2020;11:1761. PMC7522486, F6

Positive role of SigB in the biocontrol proficiency of PGPB B. subtilis. This cartoon summarizes the beneficial interaction between surfactin-producing B. subtilis cells and plants to resist phytopathogenic fungi. Biofilm- and surfactin-proficient B. subtilis cells can establish a beneficial biofilm at the plant rhizosphere and detect the fungal presence around them. The signal of fungal presence is transduced to the bacterium by an unknown signal that activates the energy stress pathway (PQ in the cartoon) of the SigB regulatory network. Active SigB increases the synthesis of the antifungal lipopeptide surfactin which is exported from the cell through the channel SwrC and/or free cellular membrane diffusion (not shown for simplicity). Outside the bacterial cells, surfactin exerts its fungal growth inhibitory effect. Additionally, surfactins have other two important properties. First, they are important molecules for the proficiency of bacilli at establishing robust and persistent beneficial biofilms at the plant rhizosphere, and second, they can induce plant systemic resistance (ISR) against pathogens. It has been reported that there is specific positive feedback (not shown in the figure for simplicity) from the plant to the bacterium, in which plant polysaccharides stimulate B. subtilis biofilm formation. See the text for details.
